Automatic matches of the figure's words to Homo sapiens gene names (unchecked): NRP1, ERBB2, RAB40C, MIR650, MDM2, ING4, ATM, E2F1, RBP2, MIR638, SP2, CDK2, SP1, CDK4, CDK6, CCND2

Caption: ncRNAs affect Akt pathway in cell cycle. MiRNAs and lncRNAs affect gastric cancer cell cycle progression. By regulating Akt pathway, onco-ncRNAs promote gastric cancer cell growth. Conversely, tumor suppressor ncRNAs suppress the gastric cancer cell cycle
Paper: The functional sites of miRNAs and lncRNAs in gastric carcinogenesis. Xiangxiang Wan, et al. Tumour Biol. 2015 Feb;36(2):521-532. PMC4342515, Fig 1
Pathway figure: ncRNAs affect Akt pathway in cell cycle
